klhl42 (ZFIN:ZDB-GENE-041210-190)
GO-CAM causal activity model. Organism: Danio rerio.

Annotated activities:
- klhl42 acts causally upstream of or within endocrine pancreas development [mutant phenotype: PMID 26963759]
- klhl42 acts causally upstream of or within glucose homeostasis [mutant phenotype: PMID 26963759]
- klhl42 acts causally upstream of or within pancreas regeneration [mutant phenotype: PMID 26963759]